# pectin degradation locus of Alteromonas macleodii (PUL0405)

Experimentally studied polysaccharide utilization locus (dbCAN-PUL).
Substrate: pectin
Direction: degradation
Organism: Alteromonas macleodii
Genome: CABDWQ010000001.1, 4433602-4444984
Loci: ALT831_03876-ALT831_03879
Evidence: RNA-Seq
PMID: 30116038
CAZyme families: PL1_2,PL1_5|PL1_5
Paper: Biphasic cellular adaptations and ecological implications of Alteromonas macleodii degrading a mixture of algal polysaccharides. 30116038, ISME J. 2019 Jan;13(1):92-103. doi: 10.1038/s41396-018-0252-4. Epub 2018 Aug 16.

Algal polysaccharides are an important bacterial nutrient source and central component of marine food webs. However, cellular and ecological aspects concerning the bacterial degradation of polysaccharide mixtures, as presumably abundant in natural habitats, are poorly understood. Here, we contextualize marine polysaccharide mixtures and their bacterial utilization in several ways using the model bacterium Alteromonas macleodii 83-1, which can degrade multiple algal polysaccharides and contributes to polysaccharide degradation in the oceans. Transcriptomic, proteomic and exometabolomic profiling revealed cellular adaptations of A. macleodii 83-1 when degrading a mix of laminarin, alginate and pectin. Strain 83-1 exhibited substrate prioritization driven by catabolite repression, with initial laminarin utilization followed by simultaneous alginate/pectin utilization. This biphasic phenotype coincided with pronounced shifts in gene expression, protein abundance and metabolite secretion, mainly involving CAZymes/polysaccharide utilization loci but also other functional traits. Distinct temporal changes in exometabolome composition, including the alginate/pectin-specific secretion of pyrroloquinoline quinone, suggest that substrate-dependent adaptations influence chemical interactions within the community. The ecological relevance of cellular adaptations was underlined by molecular evidence that common marine macroalgae, in particular Saccharina and Fucus, release mixtures of alginate and pectin-like rhamnogalacturonan. Moreover, CAZyme microdiversity and the genomic predisposition towards polysaccharide mixtures among Alteromonas spp. suggest polysaccharide-related traits as an ecophysiological factor, potentially relating to distinct 'carbohydrate utilization types' with different ecological strategies. Considering the substantial primary productivity of algae on global scales, these insights contribute to the understanding of bacteria-algae interactions and the remineralization of chemically diverse polysaccharide pools, a key step in marine carbon cycling.

Genes in order:

ALT831_03876, 1-744 (+): transcription factor, TrmB
ALT831_03877, 744-2066 (+): CAZyme, PL1_2
ALT831_03878, 2214-5147 (+): TonB-dependent receptor
ALT831_03879, 5246-11383 (+): CAZyme, PL1_5 + PL1_5